A mathematical model (Arabidopsis thaliana)

Compartments: cell (size 1) GO:0005623

Species
- TIR1: initial 15.4; UniProt Q570C0 TIR1; UniProt Q9ZR12 GRH1; UniProt Q9LW29 AFB2; UniProt Q9LPW7 AFB3
- VENUS: initial 40.4; UniProt Q940U6 FLU; UniProt Q9XFM0 IAA28
- auxin: initial 7.38; UniProt P49677 IAA1
- auxinTIR1: initial 0.28; UniProt P49677 IAA1; UniProt Q570C0 TIR1
- auxinTIR1VENUS: initial 2.78; UniProt P49677 IAA1; UniProt Q570C0 TIR1; UniProt Q9XFM0 IAA28; UniProt Q940U6 FLU

Reactions
1. VENUSphotobleachingdecay (degradation): VENUS => (nothing)
   rate = lambda * VENUS
   GO:0030163
2. VENUSproduction (production): (nothing) => VENUS
   rate = delta
   GO:0006412
3. auxin_TIR1_VENUSassociation (protein complex formation): auxinTIR1 + VENUS => auxinTIR1VENUS
   rate = la * auxinTIR1 * VENUS
   GO:0006461
4. auxin_TIR1_VENUSdissociation (dissociation): auxinTIR1VENUS => auxinTIR1 + VENUS
   rate = ld * auxinTIR1VENUS
   GO:0043241
5. auxin_TIR1_VENUSdissociationleadingtoubiquitination (dissociation): auxinTIR1VENUS => auxinTIR1
   rate = lm * auxinTIR1VENUS
   GO:0043241
6. auxin_TIR1association (protein complex formation): auxin + TIR1 => auxinTIR1
   rate = ka * auxin * TIR1
   GO:0006461
7. auxin_TIR1dissociation (dissociation): auxinTIR1 => auxin + TIR1
   rate = kd * auxinTIR1
   GO:0043241
8. auxindecay (degradation): auxin => (nothing)
   rate = mu * auxin
   GO:0030163
9. auxinproduction (production): (nothing) => auxin
   rate = alpha_tr
   GO:0006412

Parameters
TIR1T = 18.5; alpha_tr = 30.5; delta = 0.486; ka = 0.000822; kd = 0.334; la = 1.15; lambda = 0.00316; ld = 4.49; lm = 0.175; mu = 0.79

This is band1 (SBML model, repository ICB-DCM/solverstudy).

Organism: Arabidopsis thaliana